Rxrb
Organism: Mus musculus
Protein name: Retinoic acid receptor RXR-beta

Ligands in cell-cell communication lists:
- 13-cis-Retinoic acid: listed by MEBOCOST; metabolite nuclear receptor
- 9-cis-Retinoic acid: listed by MEBOCOST; metabolite nuclear receptor
- Retinal: listed by MEBOCOST; metabolite nuclear receptor
- all-trans-Retinoic acid: listed by MEBOCOST; metabolite nuclear receptor